Pathway figure: mTOR in sensing autophagy signals : mTOR inhibition integrates amino acid starvation, growth factor deprivation, decreased ATP or oxygen levels, enhanced reactive oxygen species (ROS) to activate autophagy
Paper: Teaching the basics of autophagy and mitophagy to redox biologists—Mechanisms and experimental approaches. Jianhua Zhang. Redox Biol. 2015 Apr;4:242-259. PMC4803799, F3
Automatic matches of the figure's words to Homo sapiens gene names (unchecked): TSC2, TSC1, HIF1A, RHEB, BNIP3, ULK1, TFEB

Caption: mTOR in sensing autophagy signals : mTOR inhibition integrates amino acid starvation, growth factor deprivation, decreased ATP or oxygen levels, enhanced reactive oxygen species (ROS) to activate autophagy. Amino acid deprivation leads to mTOR dissociation with lysosomes. An association of AMPK with the late endosomes in response to glucose starvation also leads to dissociation and inactivation of mTOR. ATP depletion activates AMPK which can activate TSC1/2 and thereby inhibits mTOR, or activates ULK1 to activate autophagy. In addition, mitochondrial generated ROS may also induce autophagy via an AMPK mediated pathway. Growth factor deprivation leads to activation of TSC1/2, inactivation of Rheb, and inactivation of mTOR. Peroxisomal TSC1/2 localizes to peroxisomes through binding to PEX19 and PEX5, and can be activated by peroxisomal ROS to inhibit mTOR activities and induce autophagy. Oxygen deprivation may activate autophagy by HIF1α-mediated transcription activation of BNIP3 which inhibits Rheb. mTOR inhibition activates autophagy by activation of ULK1, VPS34 and TFEB, a master transcription activator of genes encoding autophagy and lysosomal proteins. Conformational inhibitors of mTOR such as rapamycin and catalytic inhibitors such as Torin1 have been shown to induce autophagy.
